a [protein]-(S,S)-2-(C-substituted-aminomethyl)-4-acyl-5-methyl-2-oxazoline (cpd45346) in ModelSEED biochemistry

formula C6H8N2O2R3, charge 1; SMILES *[NH2+][C@@H](*)C1=N[C@H](C(*)=O)[C@@H](C)O1

Synonyms: a [protein]-methyloxazoline

MetaCyc Protein-Methyloxazoline

Formed in:
- ATP + an L-amino acyl-L-threonyl dipeptide residue <=> ADP + Phosphate + H+ + a [protein]-(S,S)-2-(C-substituted-aminomethyl)-4-acyl-5-methyl-2-oxazoline (rxn57346)
Consumed in:
- O2 + a [protein]-(S,S)-2-(C-substituted-aminomethyl)-4-acyl-5-methyl-2-oxazoline <=> H2O2 + (S)-2-(C-substituted-aminomethyl)-4-acyl-5-methyl-1,3-oxazole residue (rxn60122)